Phosphatidylglycerol dihexadecanoyl (cpd15538) in ModelSEED biochemistry

formula C38H74O10P, charge -1, mass 721.0

Synonyms: Phosphatidylglycerol (dihexadecanoyl, n-C16:0)

BiGG pg160

Formed in:
- ATP + Palmitate + 2-Acyl-sn-glycero-3-phosphoglycerol hexadecanoyl <=> PPi + AMP + Phosphatidylglycerol dihexadecanoyl (rxn07963, EC 2.3.1.40)
- H2O + cardiolipin tetrahexadecanoyl <=> 1,2-dihexadecanoyl-sn-glycerol 3-phosphate + Phosphatidylglycerol dihexadecanoyl (rxn08222)
- H2O [inside] + ATP [inside] + Phosphatidylglycerol dihexadecanoyl [inside] => ADP [inside] + Phosphate [inside] + H+ [inside] + Phosphatidylglycerol dihexadecanoyl [outside] (rxn09088)
- H2O + Phosphatidylglycerophosphate dihexadecanoyl <=> Phosphate + H+ + Phosphatidylglycerol dihexadecanoyl (rxn09104, EC 3.1.3.27)
Consumed in:
- applipoprotein + Phosphatidylglycerol dihexadecanoyl <=> H+ + Lipoprotein + 2-Acyl-sn-glycero-3-phosphoglycerol hexadecanoyl (rxn08120)
- 2 Phosphatidylglycerol dihexadecanoyl <=> Glycerol + cardiolipin tetrahexadecanoyl (rxn08229)
- 2-Acyl-sn-glycero-3-phosphoethanolamine (n-C16:0) + Phosphatidylglycerol dihexadecanoyl <=> Glycerophosphoethanolamine + acyl phosphatidylglycerol hexadecanoyl (rxn08827)
- 2-Acyl-sn-glycero-3-phosphoglycerol hexadecanoyl + Phosphatidylglycerol dihexadecanoyl <=> Glycerophosphoglycerol + acyl phosphatidylglycerol hexadecanoyl (rxn08834)
- H2O + Phosphatidylglycerol dihexadecanoyl <=> H+ + Palmitate + 2-Acyl-sn-glycero-3-phosphoglycerol hexadecanoyl (rxn09140, EC 3.1.1.32)
- H2O + Phosphatidylglycerol dihexadecanoyl <=> H+ + Palmitate + 1-Acyl-sn-glycero-3-phosphoglycerol hexadecanoyl (rxn09161, EC 3.1.1.4)
- 0.01816 phosphatidylethanolamine ditetradecanoyl + 0.07327 phosphatidylethanolamine dihexadecanoyl + 0.02483 phosphatidylethanolamine dioctadecanoyl + 0.005699 Phosphatidylglycerol ditetradecanoyl + 0.02308 Phosphatidylglycerol dihexadecanoyl + 0.007846 Phosphatidylglycerol dioctadecanoyl + 0.05369 Diisoheptadecanoylphosphatidylethanolamine + 0.1262 Dianteisoheptadecanoylphosphatidylethanolamine + 0.008684 Diisotetradecanoylphosphatidylethanolamine + 0.1459 Diisopentadecanoylphosphatidylethanolamine + 0.2473 Dianteisopentadecanoylphosphatidylethanolamine + 0.0341 Diisohexadecanoylphosphatidylethanolamine + 0.008709 Triglucosyl-1,2 dipalmitoylglycerol + 0.002095 Triglucosyl-1,2 dimyristoylglycerol + 0.003029 Triglucosyl-1,2 distearoylglycerol + 0.006468 Triglucosyl-1,2 diisoheptadecanoylglycerol + 0.0152 Triglucosyl-1,2 dianteisoheptadecanoylglycerol + 0.001002 Triglucosyl-1,2 diisotetradecanoylglycerol + 0.0171 Triglucosyl-1,2 diisopentadecanoylglycerol + 0.02897 Triglucosyl-1,2 dianteisopentadecanoylglycerol + 0.004053 Triglucosyl-1,2 diisohexadecanoylglycerol + 0.01694 Diisoheptadecanoylphosphatidylglycerol + 0.03982 Dianteisoheptadecanoylphosphatidylglycerol + 0.002726 Diisotetradecanoylphosphatidylglycerol + 0.04589 Diisopentadecanoylphosphatidylglycerol + 0.07776 Dianteisopentadecanoylphosphatidylglycerol + 0.01074 Diisohexadecanoylphosphatidylglycerol + 0.01447 Diglucosyl-1,2 dipalmitoylglycerol + 0.003517 Diglucosyl-1,2 dimyristoylglycerol + 0.004989 Diglucosyl-1,2 distearoylglycerol + 0.0107 Diglucosyl-1,2 diisoheptadecanoylglycerol + 0.02515 Diglucosyl-1,2 dianteisoheptadecanoylglycerol + 0.001682 Diglucosyl-1,2 diisotetradecanoylglycerol + 0.02855 Diglucosyl-1,2 diisopentadecanoylglycerol + 0.04838 Diglucosyl-1,2 dianteisopentadecanoylglycerol + 0.006735 Diglucosyl-1,2 diisohexadecanoylglycerol + 0.01119 Monoglucosyl-1,2 dipalmitoylglycerol + 0.00276 Monoglucosyl-1,2 dimyristoylglycerol + 0.003807 Monoglucosyl-1,2 distearoylglycerol + 0.008216 Monoglucosyl-1,2 diisoheptadecanoylglycerol + 0.01931 Monoglucosyl-1,2 dianteisoheptadecanoylglycerol + 0.00132 Monoglucosyl-1,2 diisotetradecanoylglycerol + 0.02224 Monoglucosyl-1,2 diisopentadecanoylglycerol + 0.03768 Monoglucosyl-1,2 dianteisopentadecanoylglycerol + 0.005208 Monoglucosyl-1,2 diisohexadecanoylglycerol + 0.002845 Palmitoyllysylphophatidylglycerol + 0.0006934 Myristoyllysylphophatidylglycerol + 0.0009777 Stearoyllysylphophatidylglycerol + 0.0021 Isoheptadecanoyllysylphophatidylglycerol + 0.004935 Anteisoheptadecanoyllysylphophatidylglycerol + 0.0003316 Isotetradecanoyllysylphophatidylglycerol + 0.005621 Isopentadecanoyllysylphophatidylglycerol + 0.009523 Anteisopentadecanoyllysylphophatidylglycerol + 0.001324 Isohexadecanoyllysylphophatidylglycerol + 0.0005977 Palmitoylcardiolipin (B. subtilis) + 0.0001484 Myristoylcardiolipin (B. subtilis) + 0.0002022 Stearoylcardiolipin (B. subtilis) + 0.0004375 Isoheptadecanoylcardiolipin (B. subtilis) + 0.001028 Anteisoheptadecanoylcardiolipin (B. subtilis) + 0.001192 Isopentadecanoylcardiolipin (B. subtilis) + 0.002019 Anteisopentadecanoylcardiolipin (B. subtilis) + 0.0002781 Isohexadecanoylcardiolipin (B. subtilis) <=> Lipid composition of B. subtilis (rxn10201)
- ATP + L-Lysine + Phosphatidylglycerol dihexadecanoyl <=> PPi + AMP + Palmitoyllysylphophatidylglycerol (rxn10325)
- 2 Phosphatidylglycerol dihexadecanoyl <=> Glycerol + Palmitoylcardiolipin (B. subtilis) (rxn10334)
- 6.06e-05 phosphatidylethanolamine ditetradecanoyl + 5.57e-05 phosphatidylethanolamine dihexadecanoyl + 5.15e-05 phosphatidylethanolamine dioctadecanoyl + 5.78e-05 Phosphatidylglycerol ditetradecanoyl + 5.33e-05 Phosphatidylglycerol dihexadecanoyl + 4.95e-05 Phosphatidylglycerol dioctadecanoyl + 5.35e-05 Diisoheptadecanoylphosphatidylethanolamine + 5.35e-05 Dianteisoheptadecanoylphosphatidylethanolamine + 6.06e-05 Diisotetradecanoylphosphatidylethanolamine + 5.8e-05 Diisopentadecanoylphosphatidylethanolamine + 5.8e-05 Dianteisopentadecanoylphosphatidylethanolamine + 5.57e-05 Diisohexadecanoylphosphatidylethanolamine + 5.14e-05 Diisoheptadecanoylphosphatidylglycerol + 5.14e-05 Dianteisoheptadecanoylphosphatidylglycerol + 5.78e-05 Diisotetradecanoylphosphatidylglycerol + 5.55e-05 Diisopentadecanoylphosphatidylglycerol + 5.55e-05 Dianteisopentadecanoylphosphatidylglycerol + 5.33e-05 Diisohexadecanoylphosphatidylglycerol + 2.85e-05 Palmitoylcardiolipin (B. subtilis) + 3.11e-05 Myristoylcardiolipin (B. subtilis) + 2.63e-05 Stearoylcardiolipin (B. subtilis) + 2.74e-05 Isoheptadecanoylcardiolipin (B. subtilis) + 2.74e-05 Anteisoheptadecanoylcardiolipin (B. subtilis) + 2.97e-05 Isopentadecanoylcardiolipin (B. subtilis) + 2.97e-05 Anteisopentadecanoylcardiolipin (B. subtilis) + 2.85e-05 Isohexadecanoylcardiolipin (B. subtilis) <=> Generic lipid content (rxn11921)
- 0.0005013 Phosphatidylglycerol ditetradecanoyl + 0.0004623 Phosphatidylglycerol dihexadecanoyl + 0.000429 Phosphatidylglycerol dioctadecanoyl <=> Unbranched phosphatidylglycerol (rxn12468)
- 0.0115188 Phosphatidylglycerol ditetradecanoyl + 0.0466491 Phosphatidylglycerol dihexadecanoyl + 0.0158583 Phosphatidylglycerol dioctadecanoyl + 0.0176025 Triglucosyl-1,2 dipalmitoylglycerol + 0.00423439 Triglucosyl-1,2 dimyristoylglycerol + 0.00612218 Triglucosyl-1,2 distearoylglycerol + 0.0130731 Triglucosyl-1,2 diisoheptadecanoylglycerol + 0.0307221 Triglucosyl-1,2 dianteisoheptadecanoylglycerol + 0.00202523 Triglucosyl-1,2 diisotetradecanoylglycerol + 0.0345623 Triglucosyl-1,2 diisopentadecanoylglycerol + 0.0585539 Triglucosyl-1,2 dianteisopentadecanoylglycerol + 0.00819188 Triglucosyl-1,2 diisohexadecanoylglycerol + 0.0342389 Diisoheptadecanoylphosphatidylglycerol + 0.0804838 Dianteisoheptadecanoylphosphatidylglycerol + 0.00550976 Diisotetradecanoylphosphatidylglycerol + 0.0927524 Diisopentadecanoylphosphatidylglycerol + 0.157168 Dianteisopentadecanoylphosphatidylglycerol + 0.0217076 Diisohexadecanoylphosphatidylglycerol + 0.0292466 Diglucosyl-1,2 dipalmitoylglycerol + 0.00710852 Diglucosyl-1,2 dimyristoylglycerol + 0.0100837 Diglucosyl-1,2 distearoylglycerol + 0.0216267 Diglucosyl-1,2 diisoheptadecanoylglycerol + 0.0508329 Diglucosyl-1,2 dianteisoheptadecanoylglycerol + 0.00339964 Diglucosyl-1,2 diisotetradecanoylglycerol + 0.057705 Diglucosyl-1,2 diisopentadecanoylglycerol + 0.0977851 Diglucosyl-1,2 dianteisopentadecanoylglycerol + 0.0136127 Diglucosyl-1,2 diisohexadecanoylglycerol + 0.0226171 Monoglucosyl-1,2 dipalmitoylglycerol + 0.00557848 Monoglucosyl-1,2 dimyristoylglycerol + 0.00769467 Monoglucosyl-1,2 distearoylglycerol + 0.0166061 Monoglucosyl-1,2 diisoheptadecanoylglycerol + 0.0390292 Monoglucosyl-1,2 dianteisoheptadecanoylglycerol + 0.00266797 Monoglucosyl-1,2 diisotetradecanoylglycerol + 0.0449513 Monoglucosyl-1,2 diisopentadecanoylglycerol + 0.0761584 Monoglucosyl-1,2 dianteisopentadecanoylglycerol + 0.0105264 Monoglucosyl-1,2 diisohexadecanoylglycerol + 0.00575028 Palmitoyllysylphophatidylglycerol + 0.00140149 Myristoyllysylphophatidylglycerol + 0.00197612 Stearoyllysylphophatidylglycerol + 0.0042445 Isoheptadecanoyllysylphophatidylglycerol + 0.00997457 Anteisoheptadecanoyllysylphophatidylglycerol + 0.000670226 Isotetradecanoyllysylphophatidylglycerol + 0.0113611 Isopentadecanoyllysylphophatidylglycerol + 0.0192478 Anteisopentadecanoyllysylphophatidylglycerol + 0.00267606 Isohexadecanoyllysylphophatidylglycerol + 0.00120806 Palmitoylcardiolipin (B. subtilis) + 0.000299945 Myristoylcardiolipin (B. subtilis) + 0.000408685 Stearoylcardiolipin (B. subtilis) + 0.00088427 Isoheptadecanoylcardiolipin (B. subtilis) + 0.00207778 Anteisoheptadecanoylcardiolipin (B. subtilis) + 0.00240926 Isopentadecanoylcardiolipin (B. subtilis) + 0.00408078 Anteisopentadecanoylcardiolipin (B. subtilis) + 0.000562093 Isohexadecanoylcardiolipin (B. subtilis) <=> Lipid composition of B. subtilis (rxn13568)